# Homoserine O-acetyltransferase (gene METAA, UniProt A6LC32, HMDBP13993); also called HAT, Homoserine transacetylase, HTA

Organism: Parabacteroides distasonis ATCC 8503
EC: 2.3.1.31
Specific function: Transfers an acetyl group from acetyl-CoA to L-homoserine, forming acetyl-L-homoserine.
Domains: HTS (PF04204)

## Pathways
Biosynthesis of amino acids (map01230); Biosynthesis of secondary metabolites (map01110); Cysteine and methionine metabolism (map00270); L-methionine biosynthesis via de novo pathway; Sulfur metabolism (map00920)

## Gene Ontology
Biological process: L-methionine biosynthetic process from homoserine via O-succinyl-L-homoserine and cystathionine
Cellular component: cytoplasm
Molecular function: homoserine O-acetyltransferase activity; homoserine O-succinyltransferase activity

## References
PMID 17579514, PMID 28581482